tert-Butylhydroperoxide
organism not stated, Comparative Toxicogenomics Database, MeSH D020122

Tert-Butylhydroperoxide results in decreased activity of protein:
- MSR1 (PMID 12763022)

Tert-Butylhydroperoxide results in increased oxidation of protein:
- PTH (PMID 19455640)

Interactions in context:
- MSR1 protein results in decreased susceptibility to tert-Butylhydroperoxide (PMID 12763022)
- PRDX2 protein affects the susceptibility to tert-Butylhydroperoxide (PMID 9356316)

Effects on cell and tissue processes:
- PRDX2 protein affects the reaction [tert-Butylhydroperoxide affects response to oxidative stress], in Endothelial Cells, Cell Line (PMID 9356316)
